# Udenafil (USAN/INN)
KEGG drug D10027

Properties
* Formula: C25H36N6O4S
* Exact mass: 516.2519
* Mol weight: 516.66

Efficacy
* Impotence therapy, Phosphodiesterase V inhibitor

Targets
* PDE5

Pathways of the targets
* cGMP-PKG signaling pathway (hsa04022)

Interactions
* DDI search

Class
* Cardiovascular agent
* DG01509  Phosphodiesterase V inhibitor

Classification
* Anatomical Therapeutic Chemical (ATC) classification > G GENITO URINARY SYSTEM AND SEX HORMONES > G04 UROLOGICALS > G04B UROLOGICALS > G04BE Drugs used in erectile dysfunction > G04BE11 Udenafil
* Drug groups > Cardiovascular agent > DG01509  Phosphodiesterase V inhibitor
* Target-based classification of drugs > Enzymes > Hydrolases (EC3) > Phosphodiesterases > PDE5

Comment
* Treatment of erectile dysfunction
* ATC code: G04BE11

Cross-references
* CAS: 268203-93-6
* PubChem: 135626747
* LigandBox: D10027
